Carbon fixation in photosynthetic organisms in Kluyveromyces lactis NRRL Y-1140
Subsystem of OptFlux repository model iOD907, a genome-scale metabolic model of Kluyveromyces lactis NRRL Y-1140. It holds 3 reactions and 4 genes.

reaction | equation | compartment | EC | gene rule | PMID
01595: R01067 C3 (D-Fructose6-phosphate+D-Glyceraldehyde3-phosphate<=>D-Erythrose4-phosphate+D-Xylulose5-phosphate) | C00118_D-Glyceraldehyde 3-phosphate_C3H7O6P + C00085_D-Fructose 6-phosphate_C6H13O9P <-> C00279_D-Erythrose 4-phosphate_C4H9O7P + C00231_D-Xylulose 5-phosphate_C5H11O8P | cytoplasmic | 2.2.1.1 | TKL1_KLLA0B09152g | -
00270: R01829 C3 (Glyceronephosphate+D-Erythrose4-phosphate=>Sedoheptulose1,7-bisphosphate) | C00279_D-Erythrose 4-phosphate_C4H9O7P + C00111_Glycerone phosphate_C3H7O6P -> C00447_Sedoheptulose 1,7-bisphosphate_C7H16O13P2 | cytoplasmic | 4.1.2.13 | FBA1_KLLA0E07569g | -
00487: R01845 C3 (Sedoheptulose1,7-bisphosphate+H2O=>Sedoheptulose7-phosphate+Orthophosphate) | C00001 H2O + C00447_Sedoheptulose 1,7-bisphosphate_C7H16O13P2 -> C05382_Sedoheptulose 7-phosphate_C7H15O10P + C00009 Orthophosphate | cytoplasmic | 3.1.3.11, 3.1.3.37 | FBP1_KLLA0E01211g or SHB17_KLULA_KLLA0E14961g | -

Genes: FBA1_KLLA0E07569g, FBP1_KLLA0E01211g, SHB17_KLULA_KLLA0E14961g, TKL1_KLLA0B09152g